Diazepam
Canis lupus familiaris, Comparative Toxicogenomics Database, MeSH D003975

Interactions in context:
- CYP2C19 protein affects the metabolism of Diazepam (PMID 15801540)
- CYP3A12 protein results in increased hydroxylation of Diazepam (PMID 15677349)
- Ketoconazole inhibits the reaction [CYP3A12 protein results in increased hydroxylation of Diazepam] (PMID 15677349)

Effects on cell and tissue processes:
- Diazepam inhibits the reaction [Norepinephrine results in increased regulation of blood pressure], in Blood Vessels (PMID 3791353)
- Diazepam promotes the reaction [Fentanyl results in decreased regulation of blood pressure], in Cardiovascular System (PMID 947501)
- Pancuronium affects the reaction [Diazepam promotes the reaction [Fentanyl results in decreased regulation of blood pressure]], in Cardiovascular System (PMID 947501)
- Diazepam inhibits the reaction [Fentanyl results in decreased regulation of heart rate], in Cardiovascular System (PMID 947501)
- Glycopyrrolate inhibits the reaction [[Hydromorphone co-treated with Diazepam] results in decreased regulation of heart rate], in Cardiovascular System (PMID 16111163)
- [Hydromorphone co-treated with Diazepam] results in decreased regulation of heart rate, in Cardiovascular System (PMID 16111163)
- Pancuronium affects the reaction [Diazepam inhibits the reaction [Fentanyl results in decreased regulation of heart rate]], in Cardiovascular System (PMID 947501)
- Diazepam results in increased response to oxidative stress, in Neutrophils, Cells, Cultured (PMID 7775158)
